Pathway figure: Roles and signaling cascades of NO and H2S in ethylene biosynthesis and fruit responses(A) Model illustrating the action of NO and H2S in the ethylene biosynthesis pathway
Paper: Integration of NO and H2S signaling in higher plants. Francisco J. Corpas, et al. Plant Commun. 2026 Mar 09;7(3). PMC12983283, F6

Caption: Roles and signaling cascades of NO and H2S in ethylene biosynthesis and fruit responses(A) Model illustrating the action of NO and H2S in the ethylene biosynthesis pathway. Ethylene is synthesized from methionine via a pathway involving several key enzymes: S-adenosylmethionine (SAM) synthetase (also known as methionine adenosyltransferase, MAT), ACC synthase, and ACC oxidase. SAM is regenerated through the methionine cycle (Yang cycle), which ensures continuous ethylene production. SAM synthetase activity can be inhibited by S-nitrosation (Lindermayr et al., 2006). In addition, NO has been reported to inhibit both ACC synthase and ACC oxidase activities, although the underlying mechanism—either S-nitrosation or nitration—has not been determined (Cheng et al., 2009; Freschi, 2013). H2S can also inhibit ACC oxidase through persulfidation (Jia et al., 2018). Moreover, melatonin has been shown to stimulate NO biosynthesis (Liu et al., 2019), adding another regulatory layer to ethylene production. Although melatonin can also promote H2S production via LCD activity in higher plants (Mukherjee and Bhatla, 2021), evidence supporting its role in fruit is lacking. Similar mechanisms may operate during fruit ripening and postharvest physiology.(B) Cascade of events triggered by exogenous application of NO and H2S to fruits. NO or H2S act directly on the activity of specific protein targets through distinct PTMs or indirectly by regulating the expression of genes coding target proteins, either via transcription factors (TFs) or epigenetic mechanisms. Within this signaling cascade, reactive oxygen species (ROS) metabolism is markedly affected, typically resulting in enhanced activity of both enzymatic and non-enzymatic antioxidant systems. This enhancement helps mitigate potential oxidative damage to macromolecules. The final beneficial outcomes vary depending on the horticultural product and may include delayed fruit senescence, extended shelf life, and improved nutritional quality. bZIP, basic region/leucine zipper motif; HD-ZIP, homeodomain leucine zipper; KMB, 2-keto-4-ethylthiobutyrate; MTA, 5-methylthioadenosine; MTR, 5-methylthioribose; SOD, superoxide dismutase; and WRKY, TF characterized by a highly conserved WRKY amino acid sequence at the N terminus
